A compound

[Properties]
* Formula: C94H156N8O26P2
* Exact mass: 1875.0606
* Mol weight: 1876.23

[Reactions]
* ATP + this compound + Ammonia <=> ADP + Orthophosphate + Undecaprenyl-diphospho-N-acetylmuramoyl-(N-acetylglucosamine)-L-alanyl-D-isoglutaminyl-L-lysyl-D-alanyl-D-alanine (R05030, EC 6.3.5.13)
* MurAc(oyl-L-Ala-D-gamma-Glu-L-Lys-D-Ala-D-Ala)-diphospho-undecaprenol + UDP-N-acetyl-alpha-D-glucosamine <=> this compound + UDP (R05662, EC 2.4.1.227)
* this compound + [GlcNAc-(1->4)-Mur2Ac(oyl-L-Ala-g-D-Glu-L-Lys-D-Ala-D-Ala)]n-diphosphoundecaprenol <=> di-trans,poly-cis-Undecaprenyl diphosphate + [GlcNAc-(1->4)-Mur2Ac(oyl-L-Ala-g-D-Glu-L-Lys-D-Ala-D-Ala)]n-diphosphoundecaprenol (R06178, EC 2.4.99.28)
* L-Alanyl-tRNA + this compound <=> tRNA(Ala) + Undecaprenyl-diphospho-N-acetylmuramoyl-(N-acetylglucosamine)-L-alanyl-gamma-D-glutamyl-L-lysyl-(L-alanyl)-D-alanyl-D-alanine (R08779, EC 2.3.2.10)
* this compound + L-Glutamine + ATP + H2O <=> Undecaprenyl-diphospho-N-acetylmuramoyl-(N-acetylglucosamine)-L-alanyl-D-isoglutaminyl-L-lysyl-D-alanyl-D-alanine + L-Glutamate + ADP + Orthophosphate (R08855, EC 6.3.5.-)
* ATP + this compound <=> ADP + beta-D-GlcNAc-(1->4)-Mur2Ac(oyl-L-Ala-gamma-D-O-P-Glu-L-Lys-D-Ala-D-Ala)-diphospho-ditrans,octacis-undecaprenol (R12330, EC 6.3.5.13)

[Pathways]
* Peptidoglycan biosynthesis (map00550)
* Metabolic pathways (map01100)

[Classification]
* Lipids > PR  Prenol lipids > PR03 Polyprenols > PR0303 Bactoprenol diphosphates

The compound described above: Undecaprenyl-diphospho-N-acetylmuramoyl-(N-acetylglucosamine)-L-alanyl-gamma-D-glutamyl-L-lysyl-D-alanyl-D-alanine
KEGG compound C05893
Also called: GlcNAc-(1->4)-Mur2Ac(oyl-L-Ala-gamma-D-Glu-L-Lys-D-Ala-D-Ala)-diphosphoundecaprenol; GlcNAc-(1->4)-MurNAc(oyl-L-Ala-gamma-D-Glu-L-Lys-D-Ala-D-Ala)-diphosphoundecaprenol; beta-D-GlcNAc-(1->4)-Mur2Ac(oyl-L-Ala-gamma-D-Glu-L-Lys-D-Ala-D-Ala)-diphospho-ditrans,octacis-undecaprenol

[Comment]
* Same as: G10553

[Cross-references]
* PubChem: 8181
* ChEBI: 27692
* NIKKAJI: J2.760.261D
